Cancer epigenetics: linking basic biology to clinical medicine
Cancer epigenetics: linking basic biology to clinical medicine. Hsing-Chen Tsai, et al. Cell Res. 2011 Mar;21(3):502-517. PMC3193419, F1

In normal stem/progenitor cells, the promoter regions of many CpG island-containing developmental genes are marked by both active (trimethylated histone H3 lysine 4; H3K4me3) and repressive marks (trimethylated histone H3 lysine 27; H3K27me3), termed “bivalent chromatin” by Bernstein et al. . This chromatin pattern holds these genes in a low, poised transcription state to prevent premature lineage commitment. When the stem/progenitor cells respond to environmental cues and start to differentiate, a shift of the balance between the active and repressive epigenetic marks takes place with corresponding changes in chromatin architecture, leading to the silencing of stemness genes and upregulation of lineage-specific genes. However, repeated environmental stress such as chronic inflammation or accumulating reactive oxygen species (ROS) may promote clonal expansion of cells with genetic or epigenetic abnormalities, which then contribute to tumor initiation and progression. During this course of oncogenesis, the repressive marks in the promoter regions of tumor suppressor genes may recruit DNA methylation machinery to impose abnormal CpG island methylation on these genes leading to permanent gene silencing. At the same time, these epigenetic abnormalities may also contribute to activation of stem cell pathways, such as the Wnt pathway, and bestow self-renewing properties on cancer cells.
